A biochemical reaction

## Equation
4 (R)-Torosachrysone + Oxygen <=> 2 Phlegmacin + 2 H2O

Name of this reaction: (R)-torosachrysone:oxygen oxidoreductase (phlegmacin-forming)
KEGG reaction R13612

## Enzymes
* torosachrysone 7,10'-coupling laccase (EC 1.10.3.18)
